Catecholamines biosynthesis
Signed pathway graph from Reactome. Organism: Homo sapiens.
Genes (1): PNMT

O2 activates or gives rise to (+) 4a-hydroxytetrahydrobiopterin; L-Dopa; Dehydroascorbate; H2O; Arterenol
Vitamin C activates or gives rise to (+) Dehydroascorbate; H2O; Arterenol
Acylcarnitine activates or gives rise to (+) S-Adenosylhomocysteine; L-Adrenaline
L-Tyrosine activates or gives rise to (+) 4a-hydroxytetrahydrobiopterin; L-Dopa
Tetrahydrobiopterin activates or gives rise to (+) 4a-hydroxytetrahydrobiopterin; L-Dopa
Dopa decarboxylase homodimer (pyridoxal phosphate cofactor) activates or gives rise to (+) CO2
Dopamine beta-oxygenase homotetramer (PQQ, copper cofactors) activates or gives rise to (+) Arterenol
PNMT activates or gives rise to (+) L-Adrenaline
Tyrosine 3-monooxygenase (Fe2+ cofactor) activates or gives rise to (+) L-Dopa
L-Dopa activates or gives rise to (+) Dopamine; CO2
Dopamine activates or gives rise to (+) Dehydroascorbate; H2O; Arterenol; Dopamine
Arterenol activates or gives rise to (+) S-Adenosylhomocysteine; L-Adrenaline; Arterenol